Text mining of the figure suggests these Homo sapiens genes: APPL1, TG, XBP1, SIRT1, QKI, HDAC3, CGAS, UCP1
Text mining of the figure suggests these Mus musculus genes: Appl1, ac, Tg, Xbp1, Sirt1, Qki, Hdac3, Cgas, Ucp1

Caption: cAMP-PKA signalling pathway and its signalling networks. Sympathetic neurons release NE and activate β-AR on adipocytes, thereby activating AC which catalyses cAMP, resulting in PKA phosphorylation and activation of HSL and other components of the lipolysis pathway. PKA also activates the p38 MAPK pathway, which leads to increased UCP1 transcription and the expression of other prothermogenic genes. New regulatory factors affecting thermogenesis via the cAMP-PKA pathway are also continuously being discovered, including IRE-1, APPL1, and Drp1. The cGAS-STING pathway activated by mitochondrial stress inhibits PKA signal transduction by activating PDE, thus inhibiting BAT thermogenesis. NE: norepinephrine; β-AR: β-adrenergic receptor; AC: adenylyl cyclase; cAMP: cyclic adenosine monophosphate; PKA: protein kinase A; HSL: hormone-sensitive triglyceride lipase; p38 MAPK: p38 mitogen-activated protein kinase; UCP1: uncoupling protein 1; IRE-1: inositol-requiring enzyme-1α; APPL1: adaptor protein containing the pleckstrin homology domain, phosphotyrosine binding domain and leucine zipper motif; Drp1: dynamin-related protein 1; cGAS: cGMP-AMP (cGAMP) synthase; STING: stimulator of interferon genes; PDE: phosphodiesterase; BAT: brown adipose tissue
Paper: Non-shivering Thermogenesis Signalling Regulation and Potential Therapeutic Applications of Brown Adipose Tissue. Zhengyan Zhang, et al. Int J Biol Sci. 2021;17(11):2853-2870. PMC8326120, F1
Pathway figure: Non-shivering Thermogenesis Signalling Regulation and Potential Therapeutic Applications of Brown Adipose Tissue
